Organism: Homo sapiens
Source: DisGeNet, disease

Members (3):
1. DDIT3, MMP1, NR3C1

Category: Ocular Hypertension